Borrelidin biosynthetic gene cluster (DoBISCUIT) (part 2 of 2)

Organism: Streptomyces parvulus; strain Tü4055

- borJ (Borre_00220, AJ580915 52113-53477, +): putative aminotransferase. nitrile; 3.4 other modification; EC 2.6.1.-
  PMID 15112998: Biosynthesis of the angiogenesis inhibitor borrelidin by Streptomyces parvulus Tu4055: cluster analysis and assignment of functions. (Chem Biol. , 2004) PMID 15186422: Biosynthesis of the angiogenesis inhibitor borrelidin by Streptomyces parvulus Tu4055: insights into nitrile formation. (Mol Microbiol. , 2004) Curator's comment: [PMID: 15112998](2004) Borrelidin生合成gene clusterのクローニング。 borJ: nitrile biosynthesis --- [PMID: 15186422](2004) borJはaminotransferaseをコードする。 C12-nitrile部分形成に関与。 borJのinsertional inactivationでborrelidin非産生、C12でnitrile基→carboxyl基になった12-desnitrile-12-carboxyl-borrelidinを蓄積。この産物は、borrelidin starter unit合成不全であるS. parvulus mutant(borE-, borI+, borJ+)においてborrelidinに変換できないshunt metabolite。 また、Streptomyces albus J1074においてはborIとborJを共に発現したときに12-desnitrile-12-methyl-borrelidin→borrelidinへの変換が可能で、dehydrogenaseをコードすると信じられているborKが同時に発現されると、より効率的であった。 Related Reference ACC P53555 PmId PMID 15880481: Removing a bottleneck in the Bacillus subtilis biotin pathway: bioA utilizes lysine rather than S-adenosylmethionine as the amino donor in the KAPA-to-DAPA reaction. (Biotechnol Bioeng. , 2005) Curator's comment: 102nd(P53555) 39%, 9e-90 B.subtilis_bioK(bioA) L-Lysine-8-amino-7-oxononanoate aminotransferase(EC 2.6.1.-) L-lysine + 8-amino-7-oxononanoate = 2-Aminoadipate 6-semialdehyde + 7,8-diaminononanoate. B.subtilisではamino donorとしてS-adenosylmethionineの代わりにL-lysineのみを使用する。
- borK (Borre_00230, AJ580915 53474-54466, +): putative oxidoreductase. trans-1,2-CPDA nitrile; 3.3 modification reduction
  PMID 15112998: Biosynthesis of the angiogenesis inhibitor borrelidin by Streptomyces parvulus Tu4055: cluster analysis and assignment of functions. (Chem Biol. , 2004) PMID 15186422: Biosynthesis of the angiogenesis inhibitor borrelidin by Streptomyces parvulus Tu4055: insights into nitrile formation. (Mol Microbiol. , 2004) Curator's comment: [PMID: 15112998](2004) Borrelidin生合成gene clusterのクローニング。 borK: unknown closest similar to Alcohol dehydrogenase BorKのinactivationでborrelidin産生はほとんどなくなる。 そのmutantへのtrans-1,2-CPDA添加でborrelidin産生は回復。 よって、BorKはtrans-1,2-CPDA生合成に必須。 BorK or BorMが、2-oxohept-3-ene-1,7-dioate→2-oxohepta-1,7-dioateへの還元を担うかもしれない。 --- [PMID: 15186422](2004) BorKのinactivationでborrelidin産生減少。 Streptomyces albus J1074においてはborIとborJを共に発現したときに12-desnitrile-12-methyl-borrelidin→borrelidinへの変換が可能で、さらにborKが同時に発現されると、より効率的であった。 C12-nitrile部分の形成に関与か。 Family/Domain FD IPR013154, IPR013149 Curator's comment: [IPR013154] Alcohol dehydrogenase GroES-like (Domain) [IPR013149] Alcohol dehydrogenase, C-terminal (Domain) function; oxidoreductase activity
- borL (Borre_00240, AJ580915 54506-56176, +): GH3 auxin-responsive promoter family protein. trans-1,2-CPDA; 2.2 modification addition of starter unit
  PMID 15112998: Biosynthesis of the angiogenesis inhibitor borrelidin by Streptomyces parvulus Tu4055: cluster analysis and assignment of functions. (Chem Biol. , 2004) Curator's comment: [PMID: 15112998](2004) Borrelidin生合成gene clusterのクローニング。 borL: starter unit biosynthesis closest similar to Putative auxin-regulated protein borL insertional inactivation mutantはborrelidin産生が消滅。 borrelidin starter unitであるtrans-1,2-CPDAを加えるとborrelidin産生は回復し、wildよりも多くなる。 よって、BorLはtrans-1,2-CPDA生合成に必須である。 promoter下でborLを過剰発現すると、borrelidin生合成は4.3倍に増える。 既知の細菌タンパクとの強い類似点は見られないが、S.coelicolorのIclR and GntR family putative regulatory bacterial proteinsと弱い相同性を示すのでtrans-1,2-CPDAの調節をしているのかもしれない。 Family/Domain FD IPR004993 Curator's comment: [IPR004993] GH3 auxin-responsive promoter (Family)
- borM (Borre_00250, AJ580915 56181-57098, +): putative oxidoreductase. trans-1,2-CPDA; 2.2 modification addition of starter unit
  PMID 15112998: Biosynthesis of the angiogenesis inhibitor borrelidin by Streptomyces parvulus Tu4055: cluster analysis and assignment of functions. (Chem Biol. , 2004) Curator's comment: [PMID: 15112998](2004) Borrelidin生合成gene clusterのクローニング。 borM: starter unit biosynthesis closest similar to hypo borM insertional inactivation mutantはborrelidin産生が消滅。 borrelidin starter unitであるtrans-1,2-CPDA添加でborrelidin産生は回復し、wildよりも多くなる。 よって、BorMはtrans-1,2-CPDA生合成に必須である。 BorK or BorMが、2-oxohept-3-ene-1,7-dioate→2-oxohepta-1,7-dioateへの還元を担うかもしれない。 Related Reference ACC Q65YW9 PmId PMID 15661012: The sigma54-dependent transcriptional activator SfnR regulates the expression of the Pseudomonas putida sfnFG operon responsible for dimethyl sulphone utilization. (Mol Microbiol. , 2005) Curator's comment: 364th(Q65YW9) 30%, 2e-15 Pseudomonas putida_sfnG FMNH2-dependent dimethyl sulfone monooxygenase SfnGはDMSO2 → methanesulphonate (MSA)へ変換するFMNH2-dependent dimethyl sulphone (DMSO2) monooxygenase であることが酵素測定で実証された。 sfnG productがP. putida DS1によるDMSO2利用のために必須であることがsfn genesの破壊と相補で示された。
- borN (Borre_00260, AJ580915 57112-57858, +): putative fumarylacetoacetate hydrolase family protein. trans-1,2-CPDA; 2.2 modification addition of starter unit
  PMID 15112998: Biosynthesis of the angiogenesis inhibitor borrelidin by Streptomyces parvulus Tu4055: cluster analysis and assignment of functions. (Chem Biol. , 2004) Curator's comment: [PMID: 15112998](2004) Borrelidin生合成gene clusterのクローニング。 borN: starter unit biosynthesis closest similar to hypo borN insertional inactivation mutantはborrelidin産生できるが明らかに減少する。 borrelidin PKS starter unitであるtrans-1,2-CPDA添加でborrelidin産生レベルはやや回復する。 BorNはtyrosine代謝で2-oxohepta-3-ene-1,7-dioateの産生に関与するisomeraseに似ている。 よって、borNがないときはtyrosineでの一次代謝酵素が代替しているのではないか。 Family/Domain FD IPR002529 Curator's comment: [IPR002529] Fumarylacetoacetase, C-terminal-like (Domain) PF01557 Fumarylacetoacetate (FAA) hydrolase family
- borO (Borre_00270, AJ580915 57939-59966, +): borrelidin-resistant threonine--tRNA ligase borrelidin-resistant threonyl-tRNA synthetase. 4.4 resistance; EC 6.1.1.3
  PMID 15112998: Biosynthesis of the angiogenesis inhibitor borrelidin by Streptomyces parvulus Tu4055: cluster analysis and assignment of functions. (Chem Biol. , 2004) Curator's comment: Borrelidin生合成gene clusterのクローニング。 borO: borrelidin resistance closest similar to Threonyl-tRNA synthetase(EC 6.1.1.3) S. albus J1074におけるborOの発現は、borrelidinへの抵抗性を与える。(データ非公開) Related Reference ACC P0A8M3 PmId PMID 15507440: A unique hydrophobic cluster near the active site contributes to differences in borrelidin inhibition among threonyl-tRNA synthetases. (J Biol Chem. , 2005) PMID 25128830: Identification of borrelidin binding site on threonyl-tRNA synthetase. (Biochem Biophys Res Commun. , 2014) Curator's comment: BLAST id36% Escherichia coli (strain K12)_thrS Threonine--tRNA ligase ----- [PMID: 15507440](2005) Sulfolobus solfataricus と Halobacterium sp. NRC-1のThrRS活性はBorrelidinによって抑制された。 アーキアであるMethanocaldococcus jannaschii と Archaeoglobus fulgidusのThrRS活性はBorrelidinによって抑制されない。steady-state kinetic測定結果から得た抑制定数がS. solfataricusより1500倍高いことから、M. jannaschii と A. fulgidusのThrRSはborrelidinを結合しないかもしれない。 borrelidin耐性mutantsの遺伝子選択から、E. coli ThrRSのborrelidin結合部位を同定。 ThrRSのactive siteでzinc ionの近くにある疎水性領域 (Thr-307, His-309, Cys-334, Pro-335, Leu-489, Leu-493)を保存していると・・・ Borrelidinが結合可能 結合によりThrRSの立体構造変化 threonine活性化(threonyl-tRNA synthetase)に対し不活性となる 生育不可 抗菌、抗血管新生 -- ここで示されているBorrelidin結合siteはBorOで、 T307 → S329 H309 → conserved C334 → conserved P335 → conserved L489 → T516 L493 → F520 半分しか保存されていない。 Leu-
- Borre_00280 (AJ580915 60533-60153, -): hypothetical protein. 5.4 hypothetical protein
  note: ORFB8
  PMID 15112998: Biosynthesis of the angiogenesis inhibitor borrelidin by Streptomyces parvulus Tu4055: cluster analysis and assignment of functions. (Chem Biol. , 2004) Curator's comment: Borrelidin生合成gene clusterのクローニング。 orfB8: closest similar to hypo borrelidin非産生であるS.coelicolorのタンパクに明らかな類似があり、遺伝子構成も同じもの。
- Borre_00290 (AJ580915 60620-61003, +): hypothetical protein. 5.4 hypothetical protein
  note: ORFB9
  PMID 15112998: Biosynthesis of the angiogenesis inhibitor borrelidin by Streptomyces parvulus Tu4055: cluster analysis and assignment of functions. (Chem Biol. , 2004) Curator's comment: Borrelidin生合成gene clusterのクローニング。 orfB9: closest similar to hypo borrelidin非産生であるS.coelicolorのタンパクに明らかな類似があり、遺伝子構成も同じもの。
- Borre_00300 (AJ580915 61188-61436, +): hypothetical protein. 5.4 hypothetical protein
  note: ORFB10
  PMID 15112998: Biosynthesis of the angiogenesis inhibitor borrelidin by Streptomyces parvulus Tu4055: cluster analysis and assignment of functions. (Chem Biol. , 2004) Curator's comment: Borrelidin生合成gene clusterのクローニング。 orfB10: closest similar to hypo borrelidin非産生であるS.coelicolorのタンパクに明らかな類似があり、遺伝子構成も同じもの。
- Borre_00310 (AJ580915 61526-61738, +): hypothetical protein. 5.4 hypothetical protein
  note: ORFB11
  PMID 15112998: Biosynthesis of the angiogenesis inhibitor borrelidin by Streptomyces parvulus Tu4055: cluster analysis and assignment of functions. (Chem Biol. , 2004) Curator's comment: Borrelidin生合成gene clusterのクローニング。 orfB11: no hit borrelidin生合成に必要な機能や役割をもつタンパクに類似性がない、またはputative functionsがborrelidin生合成のために必要かわからないもの。
- Borre_00320 (AJ580915 62285-61767, -): hypothetical protein. 5.4 hypothetical protein
  note: ORFB12
  PMID 15112998: Biosynthesis of the angiogenesis inhibitor borrelidin by Streptomyces parvulus Tu4055: cluster analysis and assignment of functions. (Chem Biol. , 2004) Curator's comment: Borrelidin生合成gene clusterのクローニング。 orfB12: closest similar to putative regulator of the two component system borrelidin生合成に必要な機能や役割をもつタンパクに類似性がない、またはputative functionsがborrelidin生合成のために必要かわからないもの。
- Borre_00330 (AJ580915 62885-62586, -): putative acetyltransferase(fragment). 5.2 function unknown
  note: ORFB13b
  PMID 15112998: Biosynthesis of the angiogenesis inhibitor borrelidin by Streptomyces parvulus Tu4055: cluster analysis and assignment of functions. (Chem Biol. , 2004) Curator's comment: Borrelidin生合成gene clusterのクローニング。 orfB13: closest similar to putative acetyltransferase borrelidin生合成に必要な機能や役割をもつタンパクに類似性がない、またはputative functionsがborrelidin生合成のために必要かわからないもの。 --- 論文では163aaのorfB13であるが、UniProtでは2つのfragmentsに分かれている。 nt.position 62885でのG deletionによるframeshift. N-term> Q70HY3: orfB13a(63aa) C-term> Q70HY4: orfB13b(99aa) Family/Domain FD IPR000182 Curator's comment: [IPR000182] GCN5-related N-acetyltransferase (Domain) function; N-acetyltransferase activity
- Borre_00340 (AJ580915 63076-62885, -): putative acetyltransferase(fragment). 5.2 function unknown
  note: ORFB13a
  PMID 15112998: Biosynthesis of the angiogenesis inhibitor borrelidin by Streptomyces parvulus Tu4055: cluster analysis and assignment of functions. (Chem Biol. , 2004) Curator's comment: Borrelidin生合成gene clusterのクローニング。 orfB13: closest similar to putative acetyltransferase borrelidin生合成に必要な機能や役割をもつタンパクに類似性がない、またはputative functionsがborrelidin生合成のために必要かわからないもの。 --- 論文では163aaのorfB13であるが、UniProtでは2つのfragmentsに分かれている。 nt.position 62885でのG deletionによるframeshift. N-term> Q70HY3: orfB13a(63aa) C-term> Q70HY4: orfB13b(99aa) Family/Domain FD IPR000182 Curator's comment: [IPR000182] GCN5-related N-acetyltransferase (Domain) function; N-acetyltransferase activity frameshiftを考慮した全長でhitする。
- Borre_00350 (AJ580915 65071-63155, -): hypothetical protein. 5.4 hypothetical protein
  note: ORFB14
  PMID 15112998: Biosynthesis of the angiogenesis inhibitor borrelidin by Streptomyces parvulus Tu4055: cluster analysis and assignment of functions. (Chem Biol. , 2004) Curator's comment: Borrelidin生合成gene clusterのクローニング。 orfB14: closest similar to putative secreted protein borrelidin生合成に必要な機能や役割をもつタンパクに類似性がない、またはputative functionsがborrelidin生合成のために必要かわからないもの。
- Borre_00360 (AJ580915 65374-65871, +): hypothetical protein. 5.4 hypothetical protein
  note: ORFB15
  PMID 15112998: Biosynthesis of the angiogenesis inhibitor borrelidin by Streptomyces parvulus Tu4055: cluster analysis and assignment of functions. (Chem Biol. , 2004) Curator's comment: Borrelidin生合成gene clusterのクローニング。 orfB15: closest similar to hypo borrelidin生合成に必要な機能や役割をもつタンパクに類似性がない、またはputative functionsがborrelidin生合成のために必要かわからないもの。
- Borre_00370 (AJ580915 68293-65942, -): putative oxidoreductase. 5.1 general function
  note: ORFB16
  PMID 15112998: Biosynthesis of the angiogenesis inhibitor borrelidin by Streptomyces parvulus Tu4055: cluster analysis and assignment of functions. (Chem Biol. , 2004) Curator's comment: Borrelidin生合成gene clusterのクローニング。 orfB16: closest similar to putative oxidoreductase borrelidin生合成に必要な機能や役割をもつタンパクに類似性がない、またはputative functionsがborrelidin生合成のために必要かわからないもの。 Related Reference ACC A9QH35 PmId PMID 17921299: Identification of a fourth formate dehydrogenase in Methylobacterium extorquens AM1 and confirmation of the essential role of formate oxidation in methylotrophy. (J Bacteriol. , 2007) Curator's comment: 178th, id49%, 0.0 Methylobacterium extorquens_fdh4A Fdh4A fdh4Aにformate dehydrogenase活性があることがmutant実験で証明されている。
- Borre_00380 (AJ580915 68823-68290, -): Streptomyces cyclase/dehydrase family protein. 5.2 function unknown
  note: ORFB17
  PMID 15112998: Biosynthesis of the angiogenesis inhibitor borrelidin by Streptomyces parvulus Tu4055: cluster analysis and assignment of functions. (Chem Biol. , 2004) Curator's comment: Borrelidin生合成gene clusterのクローニング。 orfB17: closest similar to conserved hypo borrelidin生合成に必要な機能や役割をもつタンパクに類似性がない、またはputative functionsがborrelidin生合成のために必要かわからないもの。 Family/Domain FD IPR005031 Curator's comment: [IPR005031] Streptomyces cyclase/dehydrase (Family)
- Borre_00390 (AJ580915 69681-70436, +): hypothetical protein. 5.4 hypothetical protein
  note: ORFB18
  PMID 15112998: Biosynthesis of the angiogenesis inhibitor borrelidin by Streptomyces parvulus Tu4055: cluster analysis and assignment of functions. (Chem Biol. , 2004) Curator's comment: Borrelidin生合成gene clusterのクローニング。 orfB18: closest similar to Product unknown borrelidin非産生であるS.coelicolorのタンパクに明らかな類似があるが、遺伝子配置は異なるもの。
- Borre_00400 (AJ580915 70445-71848, +): putative aldehyde dehydrogenase. 5.1 general function; EC 1.2.1.-
  note: ORFB19
  PMID 15112998: Biosynthesis of the angiogenesis inhibitor borrelidin by Streptomyces parvulus Tu4055: cluster analysis and assignment of functions. (Chem Biol. , 2004) Curator's comment: Borrelidin生合成gene clusterのクローニング。 orfB19: closest similar to Putative aldehyde dehydrogenase borrelidin非産生であるS.coelicolorのタンパクに明らかな類似があるが、遺伝子配置は異なるもの。 Related Reference ACC P25526 PmId PMID 2254272: Molecular analysis of two genes of the Escherichia coli gab cluster: nucleotide sequence of the glutamate:succinic semialdehyde transaminase gene (gabT) and characterization of the succinic semialdehyde dehydrogenase gene (gabD). (J Bacteriol. , 1990) PMID 8297211: Molecular organization of the Escherichia coli gab cluster: nucleotide sequence of the structural genes gabD and gabP and expression of the GABA permease gene. (Arch Microbiol. , 1993) PMID 2178550: Stereospecific production of the herbicide phosphinothricin (glufosinate) by transamination: isolation and characterization of a phosphinothricin-specific transaminase from Escherichia coli. (Appl Environ Microbiol. , 1990) PMID 12446648: The Escherichia coli gabDTPC operon: specific gamma-aminobutyrate catabolism and nonspecific induction. (J Bacteriol. , 2002) Curator's comment: 284th, 36%, 1e-70 E. coli_gabD succinate-semialdehyde dehydrogenase [NADP+](EC 1.2.1.16) 4-aminobutyrate (GABA)の代謝経路の1つ。 <gabDTPC gene cluster> gabD; succinate-semialdehyde dehydrogenase [NADP+](EC 1.2.1.16) gabP; 4-aminobutyrate (GABA) transport carrier (GABA perm
- Borre_00410 (AJ580915 71845-72957, +): putative aryl-alcohol dehydrogenase putative benzyl alcohol dehydrogenase. 5.1 general function; EC 1.1.1.90
  note: ORFB20
  PMID 15112998: Biosynthesis of the angiogenesis inhibitor borrelidin by Streptomyces parvulus Tu4055: cluster analysis and assignment of functions. (Chem Biol. , 2004) Curator's comment: Borrelidin生合成gene clusterのクローニング。 orfB20: closest similar to Putative aldehyde dehydrogenase borrelidin非産生であるS.coelicolorのタンパクに明らかな類似があるが、遺伝子配置は異なるもの。 Related Reference ACC Q2Z1W5 PmId PMID 16292529: Characterization of four Rhodococcus alcohol dehydrogenase genes responsible for the oxidation of aromatic alcohols. (Appl Microbiol Biotechnol. , 2006) Curator's comment: 14th, id51%, 2e-77 Rhodococcus erythropolis_adhA Aryl-alcohol dehydrogenase(EC 1.1.1.90) Rhodococcus erythropolis PR4_Aryl-alcohol dehydrogenase (adhA) PR4 adhA, adhB, adhC genes ぞれぞれphnN(aldehyde dehydrogenase)と一緒にプラスミドに組み込んでE. coliで発現 芳香族アルコール(1,4-dihydroxylnaphthalene, 2-hydroxymethyl-6-methylnaphthalene, 2-hydroxymethylnaphthalene, 2-,3-methoxybenzyl alcohol, 3-chlorobenzyl alchol)について活性が見られたが、1,4-dihydroxylnaphthalene以外はR. opacus TKN14のxylBと比較して低い。xylBの過剰発現はできず ACC P39849 PmId PMID 8496150: Kinetic studies on benzyl alcohol dehydrogenase encoded by TOL plasmid pWWO. A member of the zinc-containing long chain alcohol dehydrogenase family. (J Biol Chem. , 1993) Curator's comment: 71st, id39%, 3e-65 Pseudomonas putida_xylB Aryl-alcohol dehydrogenase(EC 1.1.1.90) encoded on Plasmid TOL pWW0, pWW53 benzyl alcohol dehydrogenase activity 100mM glycine存在下で Km (NAD+) = 195 +/- 10 microM Km (benzyl alcohol) = 155 +/- 8 microM Vmax =
- Borre_00420 (AJ580915 73037-73942, +): putative methyltransferase. 5.1 general function; EC 2.1.1.-
  note: ORFB21
  PMID 15112998: Biosynthesis of the angiogenesis inhibitor borrelidin by Streptomyces parvulus Tu4055: cluster analysis and assignment of functions. (Chem Biol. , 2004) Curator's comment: Borrelidin生合成gene clusterのクローニング。 orfB21: closest similar to hypo borrelidin非産生であるS.coelicolorのタンパクに明らかな類似があるが、遺伝子配置は異なるもの。 Family/Domain FD IPR011610, IPR007213 Curator's comment: [IPR011610] S-adenosyl-L-methionine-dependent methyltransferase, putative (Family) [IPR007213] Leucine carboxyl methyltransferase (Family) function; methyltransferase activity
- Borre_00430 (AJ580915 74537-73995, -): hypothetical protein. 5.4 hypothetical protein

PKS Type: TypeI iterative
Starter Unit: trans-cyclopentane-1,2-dicarboxylic acid (trans-1,2-CPDA)
Chain Length: 9
Sugar Unit: none
Classification: Other Macrocyclic Lactone
Activity: Angiogenesis Inhibition, Antibacterial, Antiviral, Antiproliferative, Antiprotozoal
Composition: C28H43NO6, Borrelidin

References
Evidence from engineered gene fusions for the repeated use of a module in a modular polyketide synthase. Olano C, Wilkinson B, Moss SJ, Brana AF, Mendez C, Leadlay PF, Salas JA. Chem Commun (Camb). (2003) 2780-2, PMID 14651102
Biosynthesis of the angiogenesis inhibitor borrelidin by Streptomyces parvulus Tu4055: cluster analysis and assignment of functions. Olano C, Wilkinson B, Sanchez C, Moss SJ, Sheridan R, Math V, Weston AJ, Brana AF, Martin CJ, Oliynyk M, Mendez C, Leadlay PF, Salas JA. Chem Biol. 11 (2004) 87-97, PMID 15112998
Biosynthesis of the angiogenesis inhibitor borrelidin by Streptomyces parvulus Tu4055: insights into nitrile formation. Olano C, Moss SJ, Brana AF, Sheridan RM, Math V, Weston AJ, Mendez C, Leadlay PF, Wilkinson B, Salas JA. Mol Microbiol. 52 (2004) 1745-56, PMID 15186422
Stereoselectivity of isolated dehydratase domains of the borrelidin polyketide synthase: implications for cis double bond formation. Vergnolle O, Hahn F, Baerga-Ortiz A, Leadlay PF, Andexer JN. Chembiochem. 12 (2011) 1011-4, PMID 21472957
Identification of borrelidin binding site on threonyl-tRNA synthetase. Li M, Zhang J, Liu C, Fang B, Wang X, Xiang W. Biochem Biophys Res Commun. 451 (2014) 485-90, PMID 25128830
In vitro analysis of carboxyacyl substrate tolerance in the loading and first extension modules of borrelidin polyketide synthase. Hagen A, Poust S, de Rond T, Yuzawa S, Katz L, Adams PD, Petzold CJ, Keasling JD. Biochemistry. 53 (2014) 5975-7, PMID 25188840
Engineering a Polyketide Synthase for In Vitro Production of Adipic Acid. Hagen A, Poust S, Rond Td, Fortman JL, Katz L, Petzold CJ, Keasling JD. ACS Synth Biol. 5 (2016) 21-7, PMID 26501439
Alteration of Polyketide Stereochemistry from anti to syn by a Ketoreductase Domain Exchange in a Type I Modular Polyketide Synthase Subunit. Eng CH, Yuzawa S, Wang G, Baidoo EE, Katz L, Keasling JD. Biochemistry. 55 (2016) 1677-80, PMID 26976746